Pathway: NAD(+) biosynthesis
Organism: Ralstonia pickettii (strain 12J)

Class: Cofactor biosynthesis

Sub-pathway: iminoaspartate from L-aspartate (dehydrogenase route)
Step 1 of 1: L-aspartate dehydrogenase, gene nadX (Rpic_4503), UniProt B2UJ42, EC 1.4.1.21
  L-aspartate + NADP(+) + H2O = oxaloacetate + NH4(+) + NADPH + H(+) [RHEA:11784]
  L-aspartate + NAD(+) + H2O = oxaloacetate + NH4(+) + NADH + H(+) [RHEA:11788]
  Evidence for the pathway: by sequence model

Sub-pathway: nicotinate D-ribonucleotide from nicotinate
Step 1 of 1: Nicotinate phosphoribosyltransferase, gene pncB (Rpic_0896), UniProt B2U8V2, EC 6.3.4.21
  5-phospho-alpha-D-ribose 1-diphosphate + nicotinate + ATP + H2O = nicotinate beta-D-ribonucleotide + ADP + phosphate + diphosphate [RHEA:36163]
  Function: Catalyzes the synthesis of beta-nicotinate D-ribonucleotide from nicotinate and 5-phospho-D-ribose 1-phosphate at the expense of ATP.
  Evidence for the pathway: by sequence model

Sub-pathway: quinolinate from iminoaspartate
Step 1 of 1: Quinolinate synthase, gene nadA (Rpic_2717), UniProt B2UAP5, EC 2.5.1.72
  iminosuccinate + dihydroxyacetone phosphate => quinolinate + phosphate + 2 H2O + H(+) [RHEA:25888]
  Cofactors: [4Fe-4S] cluster
  Location: Cytoplasm
  Function: Catalyzes the condensation of iminoaspartate with dihydroxyacetone phosphate to form quinolinate.
  Evidence for the pathway: by sequence model
